MFN1 (mitofusin 1)
Signalling relations curated in SPIKE. Organism: Homo sapiens.

- Downstream: MFN1 activates (+) BAK1 by physical interaction [Waxman 2009, PMID 19168699]
- Interacts with: TSC22D1 (Y2H) [PMID 17145710]; BAK1 [PMID 19168699]; TMBIM4 (Y2H) [PMID 17145710]